Variant: F13B mutation
KEGG variant 2165v1, Homo sapiens
Type: Loss of function
Gene: F13B  coagulation factor XIII B chain

## Variations
* mutations; OmimVar: 134580

## Networks
* Coagulation cascade (nt06514)

## Diseases
* Factor XIII deficiency (H00945)

## References
* Hsieh L and Nugent D. Factor XIII deficiency. Haemophilia 14:1190-200 (2008) doi:10.1111/j.1365-2516.2008.01857.x
